Pathway figure: Importance of M1-and M2-Polarized Macrophages in Glioma and as Potential Treatment Targets
Paper: The Importance of M1-and M2-Polarized Macrophages in Glioma and as Potential Treatment Targets. Jiangbin Ren, et al. Brain Sci. 2023 Sep;13(9):1269. PMC10526262, F2
Candidate Homo sapiens genes, from OCR of the figure and alias matching: MTOR, GSK3B, METTL3, CHI3L1, LGALS3, LGALS3BP

Caption: Partial mechanisms of M1 and M2 TAMs polarization. i: PTEN-deficient GBM cells activate PI3K/AKT pathway, which suppresses IRF1 degradation by phosphorylating glycogen synthase kinase 3 (GSK3β) into an inactive form. Then, upregulated Gal-9 interacts with Tim3 to promote the polarization of M2 TAMs. ii: Chemerin binding with CMKLR1 activates NF-κB pathway, which promotes M2 polarization. iii: JMJD1C upregulates miR-302a by promoting H3K9 demethylation at the promoter region, then negatively regulating the expression of METTL3. Therefore, downregulated METTL3 inhibits SOCS2 degradation by inhibiting m6A methylation modification to promote M1 polarization. iv: CHI3L1 regulated by the PI3K/AKT/mTOR pathway in a positive feedback loop binds with Gal3-activating NF-κB pathway to promote M2 polarization. AKT: protein kinase B; CHI3L1: chitinase-3-like protein-1; CMKLR1: chemokine-like receptor 1; Gal: galectin; Gal3BP: galectin 3-binding protein; GBM: glioblastoma; GSK3β: glycogen synthase kinase 3 beta; IRF1: interferon regulatory factor 1; JMJD1C: jumonji domain-containing 1C; NF-κB: nuclear factor kappa-B; METTL3: methyltransferase-like 3; mTOR: mammalian target of rapamycin; PIP2: phosphatidylinositol (4,5)-bisphosphate; PIP3: phosphatidylinositol (3,4,5)-triphosphate; P85: regulatory subunit; P110: catalytic subunit; PI3K: phosphatidylinositol 3 kinase; SOCS2: suppressor of cytokine signaling 2; m6A:; Tim3: T cell immunoglobulin and mucin domain 3. Meaning of symbols: +, promotion or activation; -----|, inhibition; ↑, upregulated.
